Desoxycorticosterone Acetate
Rattus norvegicus, Comparative Toxicogenomics Database, MeSH D064791

Desoxycorticosterone Acetate results in increased expression of protein:
- Ccl2, Edn1, Icam1, Jun, Nfkb2 (PMID 23089228)
- Cdkn2a (PMID 18504326)

Desoxycorticosterone Acetate results in increased expression of mRNA:
- Jun, Mapk9, Rela (PMID 23089228)
- Cdkn2a (PMID 18504326)

Desoxycorticosterone Acetate results in decreased expression of protein:
- Adipoq, Ins1 (PMID 23089228)

Desoxycorticosterone Acetate affects the localization of protein:
- Cdkn2a (PMID 18504326)

Interactions in context:
- chromium mesoporphyrin inhibits the reaction [heme arginate inhibits the reaction [Desoxycorticosterone Acetate results in decreased expression of ADIPOQ protein]] (PMID 23089228)
- chromium mesoporphyrin promotes the reaction [Desoxycorticosterone Acetate results in decreased expression of ADIPOQ protein] (PMID 23089228)
- heme arginate inhibits the reaction [Desoxycorticosterone Acetate results in decreased expression of ADIPOQ protein] (PMID 23089228)
- [Desoxycorticosterone Acetate co-treated with Sodium Chloride, Dietary co-treated with Potassium Chloride] results in increased expression of ANXA1 mRNA (PMID 22228705)
- [Desoxycorticosterone Acetate co-treated with Sodium Chloride, Dietary co-treated with Potassium Chloride] results in increased expression of APOE mRNA (PMID 22228705)
- [Desoxycorticosterone Acetate co-treated with Sodium Chloride, Dietary co-treated with Potassium Chloride] results in decreased expression of AQP1 mRNA (PMID 22228705)
- [Desoxycorticosterone Acetate co-treated with Sodium Chloride, Dietary] results in decreased expression of ATP2A2 protein (PMID 30290168)
- Metformin inhibits the reaction [[Desoxycorticosterone Acetate co-treated with Sodium Chloride, Dietary] results in decreased expression of ATP2A2 protein] (PMID 30290168)
- [Desoxycorticosterone Acetate co-treated with Sodium Chloride, Dietary co-treated with Potassium Chloride] results in decreased expression of CAT mRNA (PMID 22228705)
- heme arginate inhibits the reaction [Desoxycorticosterone Acetate results in increased expression of CCL2 protein] (PMID 23089228)
- [Hydrochlorothiazide co-treated with Hydralazine co-treated with Reserpine] inhibits the reaction [Desoxycorticosterone Acetate affects the localization of CDKN2A protein] (PMID 18504326)
- [Hydrochlorothiazide co-treated with Hydralazine co-treated with Reserpine] inhibits the reaction [Desoxycorticosterone Acetate results in increased expression of CDKN2A mRNA] (PMID 18504326)
- Spironolactone inhibits the reaction [Desoxycorticosterone Acetate affects the localization of CDKN2A protein] (PMID 18504326)
- Spironolactone inhibits the reaction [Desoxycorticosterone Acetate results in increased expression of CDKN2A mRNA] (PMID 18504326)
- [Desoxycorticosterone Acetate co-treated with Sodium Chloride co-treated with cyclohexyl carbamic acid 3'-carbamoylbiphenyl-3-yl ester] results in increased expression of CS protein (PMID 29621749)
- chromium mesoporphyrin inhibits the reaction [heme arginate inhibits the reaction [Desoxycorticosterone Acetate results in increased expression of EDN1 protein]] (PMID 23089228)
- chromium mesoporphyrin promotes the reaction [Desoxycorticosterone Acetate results in increased expression of EDN1 protein] (PMID 23089228)
- [Desoxycorticosterone Acetate co-treated with Sodium Chloride, Dietary] results in increased expression of EDN1 protein (PMID 7721389)
- [Desoxycorticosterone Acetate co-treated with Sodium Chloride] results in increased expression of EDN1 mRNA (PMID 26550192)
- [Desoxycorticosterone Acetate co-treated with Sodium Chloride] results in increased expression of EDN1 protein (PMID 26550192)
- heme arginate inhibits the reaction [Desoxycorticosterone Acetate results in increased expression of EDN1 protein] (PMID 23089228)
- [Ozone co-treated with Oxygen] inhibits the reaction [[Desoxycorticosterone Acetate co-treated with Sodium Chloride] results in increased expression of EDN1 mRNA] (PMID 26550192)
- [Ozone co-treated with Oxygen] inhibits the reaction [[Desoxycorticosterone Acetate co-treated with Sodium Chloride] results in increased expression of EDN1 protein] (PMID 26550192)
- [Desoxycorticosterone Acetate co-treated with Sodium Chloride] results in increased expression of EDNRA mRNA (PMID 26550192)
- [Ozone co-treated with Oxygen] inhibits the reaction [[Desoxycorticosterone Acetate co-treated with Sodium Chloride] results in increased expression of EDNRA mRNA] (PMID 26550192)
- [Desoxycorticosterone Acetate co-treated with Sodium Chloride] results in decreased expression of EDNRB mRNA (PMID 26550192)
- [Ozone co-treated with Oxygen] inhibits the reaction [[Desoxycorticosterone Acetate co-treated with Sodium Chloride] results in decreased expression of EDNRB mRNA] (PMID 26550192)
- [Desoxycorticosterone Acetate co-treated with Sodium Chloride, Dietary co-treated with Potassium Chloride] results in decreased expression of FXYD2 mRNA (PMID 22228705)
- [Desoxycorticosterone Acetate co-treated with Sodium Chloride, Dietary co-treated with Potassium Chloride] results in decreased expression of GCG mRNA (PMID 22228705)
- [Desoxycorticosterone Acetate co-treated with Sodium Chloride, Dietary co-treated with Potassium Chloride] results in decreased expression of GCLC mRNA (PMID 22228705)
- [Desoxycorticosterone Acetate co-treated with Sodium Chloride, Dietary co-treated with Potassium Chloride] results in decreased expression of GLP1R mRNA (PMID 22228705)
- [Desoxycorticosterone Acetate co-treated with Sodium Chloride, Dietary co-treated with Potassium Chloride] results in decreased expression of GSTA5 mRNA (PMID 22228705)
- [Desoxycorticosterone Acetate co-treated with Sodium Chloride, Dietary co-treated with Potassium Chloride] results in decreased expression of GSTT1 mRNA (PMID 22228705)
- [Desoxycorticosterone Acetate co-treated with Sodium Chloride, Dietary co-treated with Potassium Chloride] results in decreased expression of GSTT2 mRNA (PMID 22228705)
- [chromium mesoporphyrin results in decreased activity of HMOX1 protein] inhibits the reaction [Desoxycorticosterone Acetate results in decreased susceptibility to Acetylcholine] (PMID 14693679)
- Desoxycorticosterone Acetate results in increased expression of and results in increased activity of HMOX1 protein (PMID 14693679)
- heme arginate inhibits the reaction [Desoxycorticosterone Acetate results in increased expression of ICAM1 protein] (PMID 23089228)
- [Desoxycorticosterone Acetate co-treated with Sodium Chloride, Dietary co-treated with Potassium Chloride] results in decreased expression of IGF1 mRNA (PMID 22228705)
- chromium mesoporphyrin inhibits the reaction [heme arginate inhibits the reaction [Desoxycorticosterone Acetate results in decreased expression of INS1 protein]] (PMID 23089228)
- chromium mesoporphyrin promotes the reaction [Desoxycorticosterone Acetate results in decreased expression of INS1 protein] (PMID 23089228)
- cyclohexyl carbamic acid 3'-carbamoylbiphenyl-3-yl ester inhibits the reaction [[Desoxycorticosterone Acetate co-treated with Sodium Chloride] results in decreased expression of INS1 protein] (PMID 29621749)
- [Desoxycorticosterone Acetate co-treated with Sodium Chloride] results in decreased expression of INS1 protein (PMID 29621749)
- heme arginate inhibits the reaction [Desoxycorticosterone Acetate results in decreased expression of INS1 protein] (PMID 23089228)
- [Desoxycorticosterone Acetate co-treated with Sodium Chloride, Dietary co-treated with Potassium Chloride] results in decreased expression of ITM2B mRNA (PMID 22228705)
- chromium mesoporphyrin inhibits the reaction [heme arginate inhibits the reaction [Desoxycorticosterone Acetate results in increased expression of JUN mRNA]] (PMID 23089228)
- chromium mesoporphyrin promotes the reaction [Desoxycorticosterone Acetate results in increased expression of JUN mRNA] (PMID 23089228)
- heme arginate inhibits the reaction [Desoxycorticosterone Acetate results in increased expression of JUN mRNA] (PMID 23089228)
- heme arginate inhibits the reaction [Desoxycorticosterone Acetate results in increased expression of JUN protein] (PMID 23089228)
- [Desoxycorticosterone Acetate co-treated with Sodium Chloride, Dietary co-treated with Potassium Chloride] results in decreased expression of KCNJ1 mRNA (PMID 22228705)
- [Desoxycorticosterone Acetate co-treated with Sodium Chloride, Dietary co-treated with Potassium Chloride] results in decreased expression of LPL mRNA (PMID 22228705)
- chromium mesoporphyrin inhibits the reaction [heme arginate inhibits the reaction [Desoxycorticosterone Acetate results in increased expression of MAPK9 mRNA]] (PMID 23089228)
- chromium mesoporphyrin promotes the reaction [Desoxycorticosterone Acetate results in increased expression of MAPK9 mRNA] (PMID 23089228)
- heme arginate inhibits the reaction [Desoxycorticosterone Acetate results in increased expression of MAPK9 mRNA] (PMID 23089228)
- [Desoxycorticosterone Acetate co-treated with Sodium Chloride, Dietary co-treated with Potassium Chloride] results in decreased expression of MDH1 mRNA (PMID 22228705)
- [Desoxycorticosterone Acetate co-treated with Sodium Chloride, Dietary] results in decreased expression of MIR146A mRNA (PMID 30290168)
- Metformin inhibits the reaction [[Desoxycorticosterone Acetate co-treated with Sodium Chloride, Dietary] results in decreased expression of MIR146A mRNA] (PMID 30290168)
- [Desoxycorticosterone Acetate co-treated with Sodium Chloride, Dietary] results in increased expression of MIR155 mRNA (PMID 30290168)
- Metformin inhibits the reaction [[Desoxycorticosterone Acetate co-treated with Sodium Chloride, Dietary] results in increased expression of MIR155 mRNA] (PMID 30290168)
- [Desoxycorticosterone Acetate co-treated with Sodium Chloride, Dietary] results in decreased expression of MIR99B mRNA (PMID 30290168)
- Metformin inhibits the reaction [[Desoxycorticosterone Acetate co-treated with Sodium Chloride, Dietary] results in decreased expression of MIR99B mRNA] (PMID 30290168)
- heme arginate inhibits the reaction [Desoxycorticosterone Acetate results in increased expression of NFKB2 protein] (PMID 23089228)
- [Desoxycorticosterone Acetate co-treated with Sodium Chloride, Dietary co-treated with Potassium Chloride] results in decreased expression of NHERF2 mRNA (PMID 22228705)
- [Desoxycorticosterone Acetate co-treated with Sodium Chloride, Dietary co-treated with Potassium Chloride] results in decreased expression of NPTN mRNA (PMID 22228705)
- [Desoxycorticosterone Acetate co-treated with Sodium Chloride co-treated with cyclohexyl carbamic acid 3'-carbamoylbiphenyl-3-yl ester] results in increased expression of PDHX protein (PMID 29621749)
- [Desoxycorticosterone Acetate co-treated with Sodium Chloride] results in increased expression of PDHX protein (PMID 29621749)
- chromium mesoporphyrin inhibits the reaction [heme arginate inhibits the reaction [Desoxycorticosterone Acetate results in increased expression of RELA mRNA]] (PMID 23089228)
- chromium mesoporphyrin promotes the reaction [Desoxycorticosterone Acetate results in increased expression of RELA mRNA] (PMID 23089228)
- heme arginate inhibits the reaction [Desoxycorticosterone Acetate results in increased expression of RELA mRNA] (PMID 23089228)
- [Desoxycorticosterone Acetate co-treated with Sodium Chloride] results in decreased expression of REN protein (PMID 26550192)
- [Ozone co-treated with Oxygen] inhibits the reaction [[Desoxycorticosterone Acetate co-treated with Sodium Chloride] results in decreased expression of REN protein] (PMID 26550192)
- [Desoxycorticosterone Acetate co-treated with Sodium Chloride co-treated with cyclohexyl carbamic acid 3'-carbamoylbiphenyl-3-yl ester] results in increased expression of SLC2A1 protein (PMID 29621749)
- [Desoxycorticosterone Acetate co-treated with Sodium Chloride co-treated with cyclohexyl carbamic acid 3'-carbamoylbiphenyl-3-yl ester] results in increased expression of SLC2A4 protein (PMID 29621749)
- [Desoxycorticosterone Acetate co-treated with Sodium Chloride, Dietary co-treated with Potassium Chloride] results in increased expression of TP53 mRNA (PMID 22228705)
- [Desoxycorticosterone Acetate co-treated with Sodium Chloride, Dietary co-treated with Potassium Chloride] results in increased expression of TPM1 mRNA (PMID 22228705)
- [Desoxycorticosterone Acetate co-treated with Sodium Chloride, Dietary co-treated with Potassium Chloride] results in decreased expression of UMOD mRNA (PMID 22228705)

Effects on cell and tissue processes:
- [Desoxycorticosterone Acetate co-treated with Sodium Chloride, Dietary] results in decreased activation of protein kinase activity, in Heart (PMID 30290168)
- [[Desoxycorticosterone Acetate co-treated with Sodium Chloride, Dietary] results in decreased activation of protein kinase activity] which results in decreased AMP-activated protein kinase activity, in Heart (PMID 30290168)
- Metformin inhibits the reaction [[Desoxycorticosterone Acetate co-treated with Sodium Chloride, Dietary] results in decreased activation of protein kinase activity], in Heart (PMID 30290168)
- Metformin inhibits the reaction [[[Desoxycorticosterone Acetate co-treated with Sodium Chloride, Dietary] results in decreased activation of protein kinase activity] which results in decreased AMP-activated protein kinase activity], in Heart (PMID 30290168)
- [Desoxycorticosterone Acetate co-treated with Sodium Chloride, Dietary] results in increased drinking behavior (PMID 30290168)
- cyclohexyl carbamic acid 3'-carbamoylbiphenyl-3-yl ester promotes the reaction [[Desoxycorticosterone Acetate co-treated with Sodium Chloride, Dietary] results in increased establishment of protein localization to membrane], in Kidney, Cell Membrane (PMID 30502333)
- [Desoxycorticosterone Acetate co-treated with Sodium Chloride, Dietary] results in increased establishment of protein localization to membrane, in Kidney, Cell Membrane (PMID 30502333)
- cyclohexyl carbamic acid 3'-carbamoylbiphenyl-3-yl ester inhibits the reaction [[[Desoxycorticosterone Acetate co-treated with Sodium Chloride] affects glycogen metabolic process] which results in decreased abundance of Glycogen], in Heart Ventricles (PMID 29621749)
- [Desoxycorticosterone Acetate co-treated with Sodium Chloride] affects glycogen metabolic process, in Heart Ventricles (PMID 29621749)
- [[Desoxycorticosterone Acetate co-treated with Sodium Chloride] affects glycogen metabolic process] which results in decreased abundance of Glycogen, in Heart Ventricles (PMID 29621749)
- cyclohexyl carbamic acid 3'-carbamoylbiphenyl-3-yl ester promotes the reaction [[Desoxycorticosterone Acetate co-treated with Sodium Chloride, Dietary] results in increased lipid oxidation], in Kidney (PMID 30502333)
- cyclohexyl carbamic acid 3'-carbamoylbiphenyl-3-yl ester promotes the reaction [[[Desoxycorticosterone Acetate co-treated with Sodium Chloride, Dietary] results in increased lipid oxidation] which results in increased abundance of 4-hydroxy-2-hexenal], in Kidney (PMID 30502333)
- [Desoxycorticosterone Acetate co-treated with Sodium Chloride, Dietary] results in increased lipid oxidation, in Kidney (PMID 30502333)
- [[Desoxycorticosterone Acetate co-treated with Sodium Chloride, Dietary] results in increased lipid oxidation] which results in increased abundance of 4-hydroxy-2-hexenal, in Kidney (PMID 30502333)
- cyclohexyl carbamic acid 3'-carbamoylbiphenyl-3-yl ester promotes the reaction [[Desoxycorticosterone Acetate co-treated with Sodium Chloride, Dietary] results in increased membrane lipid metabolic process], in Kidney, Cell Membrane (PMID 30502333)
- cyclohexyl carbamic acid 3'-carbamoylbiphenyl-3-yl ester promotes the reaction [[[Desoxycorticosterone Acetate co-treated with Sodium Chloride, Dietary] results in increased membrane lipid metabolic process] which results in decreased abundance of Phospholipids], in Kidney, Cell Membrane (PMID 30502333)
- [Desoxycorticosterone Acetate co-treated with Sodium Chloride, Dietary] results in increased membrane lipid metabolic process, in Kidney, Cell Membrane (PMID 30502333)
- [[Desoxycorticosterone Acetate co-treated with Sodium Chloride, Dietary] results in increased membrane lipid metabolic process] which results in decreased abundance of Phospholipids, in Kidney, Cell Membrane (PMID 30502333)
- cyclohexyl carbamic acid 3'-carbamoylbiphenyl-3-yl ester promotes the reaction [[Desoxycorticosterone Acetate co-treated with Sodium Chloride, Dietary] results in increased N-acetylneuraminate metabolic process], in Kidney, Cell Membrane (PMID 30502333)
- cyclohexyl carbamic acid 3'-carbamoylbiphenyl-3-yl ester promotes the reaction [[[Desoxycorticosterone Acetate co-treated with Sodium Chloride, Dietary] results in increased N-acetylneuraminate metabolic process] which results in increased abundance of N-Acetylneuraminic Acid], in Kidney, Cell Membrane (PMID 30502333)
- [Desoxycorticosterone Acetate co-treated with Sodium Chloride, Dietary] results in increased N-acetylneuraminate metabolic process, in Kidney, Cell Membrane (PMID 30502333)
- [[Desoxycorticosterone Acetate co-treated with Sodium Chloride, Dietary] results in increased N-acetylneuraminate metabolic process] which results in increased abundance of N-Acetylneuraminic Acid, in Kidney, Cell Membrane (PMID 30502333)
- [Desoxycorticosterone Acetate co-treated with Sodium Chloride, Dietary] results in increased negative regulation of multicellular organism growth, in Body Regions (PMID 30290168)
- Metformin inhibits the reaction [[Desoxycorticosterone Acetate co-treated with Sodium Chloride, Dietary] results in increased negative regulation of multicellular organism growth], in Body Regions (PMID 30290168)
- [Desoxycorticosterone Acetate co-treated with Sodium Chloride, Dietary] results in increased negative regulation of relaxation of cardiac muscle, in Heart Ventricles (PMID 30290168)
- Metformin inhibits the reaction [[Desoxycorticosterone Acetate co-treated with Sodium Chloride, Dietary] results in increased negative regulation of relaxation of cardiac muscle], in Heart Ventricles (PMID 30290168)
- [Desoxycorticosterone Acetate co-treated with Sodium Chloride] results in decreased nitric oxide biosynthetic process, in Serum (PMID 26550192)
- [Ozone co-treated with Oxygen] inhibits the reaction [[Desoxycorticosterone Acetate co-treated with Sodium Chloride] results in decreased nitric oxide biosynthetic process], in Serum (PMID 26550192)
- [Desoxycorticosterone Acetate co-treated with Sodium Chloride, Dietary] results in increased positive regulation of angiotensin-activated signaling pathway, in Cardiovascular System (PMID 30290168)
- [[Desoxycorticosterone Acetate co-treated with Sodium Chloride, Dietary] results in increased positive regulation of angiotensin-activated signaling pathway] which results in increased positive regulation of cardiac muscle contraction, in Heart Ventricles (PMID 30290168)
- [[Desoxycorticosterone Acetate co-treated with Sodium Chloride, Dietary] results in increased positive regulation of angiotensin-activated signaling pathway] which results in increased positive regulation of systemic arterial blood pressure, in Blood Vessels (PMID 30290168)
- [Desoxycorticosterone Acetate co-treated with Sodium Chloride, Dietary co-treated with Potassium Chloride] affects positive regulation of systemic arterial blood pressure, in Tail, Arteries (PMID 22228705)
- [Desoxycorticosterone Acetate co-treated with Sodium Chloride, Dietary] results in increased positive regulation of systemic arterial blood pressure, in Cardiovascular System (PMID 30502333)
- [Desoxycorticosterone Acetate co-treated with Sodium Chloride, Dietary] results in increased positive regulation of urine volume, in Urine (PMID 30290168)
- Metformin inhibits the reaction [[Desoxycorticosterone Acetate co-treated with Sodium Chloride, Dietary] results in increased positive regulation of urine volume], in Urine (PMID 30290168)
- Bosentan inhibits the reaction [[Desoxycorticosterone Acetate co-treated with Sodium Chloride, Dietary] results in increased regulation of blood pressure], in Cardiovascular System (PMID 7721389)
- [Desoxycorticosterone Acetate co-treated with Sodium Chloride, Dietary] results in increased regulation of blood pressure, in Cardiovascular System (PMID 7721389)
